A biochemical reaction

Equation
UDP-alpha-D-galactose + N-Acetyl-D-glucosaminyldiphosphoundecaprenol <=> UDP + alpha-D-Gal-(1->3)-alpha-D-GlcNAc-diphospho-ditrans,octacis-undecaprenol

Compounds
  UDP (C00015, C9H14N2O12P2)
  UDP-alpha-D-galactose (C00052, C15H24N2O17P2)
  N-Acetyl-D-glucosaminyldiphosphoundecaprenol (C01289, C63H105NO12P2)
  alpha-D-Gal-(1->3)-alpha-D-GlcNAc-diphospho-ditrans,octacis-undecaprenol (C21493, C69H115NO17P2)

The reaction described above: UDP-alpha-D-galactose:N-acetyl-alpha-D-glucosaminyl-diphospho-ditrans,octacis-undecaprenol 3-alpha-galactosyltransferase (configuration-retaining)
KEGG reaction R11599

Enzymes
  UDP-Gal:alpha-D-GlcNAc-diphosphoundecaprenol alpha-1,3-galactosyltransferase (EC 2.4.1.343)
